OptFlux repository model AraGEM: FA biomass drain
Organism: Arabidopsis thaliana
1 reaction.

1. Bc30
   Hexadecanoic acid_acc [accumulation] -> Hexadecanoic acid_biomass [biomass]